Metabolic pathway and mode of action of 5FC in Candida yeasts
A Ser29Leu Substitution in the Cytosine Deaminase Fca1p Is Responsible for Clade-Specific Flucytosine Resistance in Candida dubliniensis . Brenda A. McManus, et al. Antimicrob Agents Chemother. 2009 Nov;53(11):4678-4685. PMC2772337, F1

Metabolic pathway and mode of action of 5FC in Candida yeasts. 5FC and 5FU are transported into the cell by cell membrane-associated cytosine-purine permeases. In Candida spp., these are encoded by two genes that display amino acid sequence homology with the FCY2 gene of S. cerevisiae (). Upon entry into the cell, 5FC is then deaminated to 5FU by Fca1p, encoded by FCA1. 5FU is then phosphorylated by UPRT, encoded by FUR1, yielding 5FUMP. 5FUMP inhibits thymidylate synthetase, which leads to thymidine depletion in the cell and which ultimately interrupts DNA synthesis. 5FUMP is also metabolized by two kinases, yielding fluorouridine diphosphate (5FUDP) and, subsequently, fluorouridine triphosphate (5FUTP), the latter of which is incorporated into RNA in the place of UTP, which leads to miscoding and the inhibition of protein synthesis.
